Cerebrosides (cpd36474) in ModelSEED biochemistry

formula C10H17NO8R2, charge 0; SMILES *C(=O)N[C@@H](CO[C@@H]1O[C@H](CO)C(O)[C@H](O)[C@H]1O)[C@@H](*)O

Synonyms: a cerebroside; a monoglycosylceramide

MetaCyc Cerebrosides

Formed in:
- H2O + Sulfatide <=> Sulfate + H+ + Cerebrosides (rxn45755, EC 3.1.6.8)
Consumed in:
- 3-phosphoadenylylsulfate + Cerebrosides <=> Adenosine 3-5-bisphosphate + H+ + Sulfatide (rxn43804)